H1f2 (MGI:MGI:1931526)
Organism: Mus musculus
Type: Gene Ontology causal activity model

Annotated activities:
- H1f2 has DNA binding [PMID 15562002]
- H1f2 acts causally upstream of or within chromatin organization [PMID 12808097]
- H1f2 acts causally upstream of or within negative regulation of transcription by RNA polymerase II [PMID 22083958]
- H1f2 acts causally upstream of or within regulation of transcription by RNA polymerase II [PMID 22701719]
- H1f2 has protein binding; input Chd8 [PMID 22083958]
- H1f2 has protein binding; input Nasp [PMID 10893414]
- H1f2 has structural constituent of chromatin [PMID 12808097]
Other statements:
- H1f2 (located in euchromatin) [PMID 22083958]